Mercapturic acid (cpd12526) in ModelSEED biochemistry

formula C5H7NO3RS, charge -1, mass 162.0; SMILES *SC[C@H](NC(C)=O)C(=O)[O-]

Synonyms: Mercapturates; N-Acetyl-L-cysteine S-conjugate; S-Substituted N-acetyl-L-cysteine; a mercapturate; a mercapturic acid; an N-acetyl-L-cysteine-S-conjugate; an S-substituted-N-acetyl-L-cysteine

KEGG C05727; MetaCyc Mercapturates

Formed in:
- Acetyl-CoA + R-S-Alanine <=> CoA + H+ + Mercapturic acid (rxn06626, EC 2.3.1.80)
- H2O + Mycothiol S-conjugate <=> H+ + Mercapturic acid + 1-O-(2-Amino-2-deoxy-alpha-D-glucopyranosyl)-1D-myo-inositol (rxn40367, EC 3.5.1.115)
- Acetyl-CoA + S-Substituted-L-Cysteines <=> CoA + H+ + Mercapturic acid (rxn44299)
Consumed in:
- H2O + Mercapturic acid <=> Acetate + R-S-Alanine (rxn40322, EC 3.5.1.114)
- H2O + Mercapturic acid <=> Acetate + S-Substituted-L-Cysteines (rxn41249, EC 3.5.1.114)